Candidate Homo sapiens genes, from OCR of the figure and alias matching: TAM, HBEGF, EGFR, TF

Caption: Integration of genomic and nongenomic/rapid ER signaling and its crosstalk with growth factor receptor and cell kinase pathways in endocrine resistance: a working model. The ligand estrogen (E2) induces genomic ER activity in the nucleus (N), which results in increased gene transcription, including important genes in the growth factor receptor pathways. The SERM tamoxifen (Tam) antagonizes this activity. However, both estrogen and tamoxifen can turn on nongenomic signaling acting on ER that resides at the membrane (M) and/or cytoplasm (a signaling mode also known as membrane-initiated steroid signaling, or MISS). This induction, in turn, through multiple interactions with signaling intermediate molecules such as Shc and MNAR, can activate growth factor (GF) tyrosine kinase receptors (TKRs), such as EGFR and HER2, and the IGFR and cellular kinases such as c-Src. Cytoplasmic signaling molecules such as metastasis-associated gene 1 (MTA1) can increase this non-nuclear fraction of ER. The interaction between membrane/cytoplasmic ER and TKRs turns on the TKR pathways and their downstream kinases, e.g., p42/44 MAPK and AKT. Other potential MISS activity involves the activation, either directly or indirectly, of G protein (GP)-coupled receptors (GPCRs), which can then trigger various signaling processes including the activation of c-Src and MMPs and subsequent cleavage and release of HB-EGF. The HB-EGF can then stimulate and activate the EGFR/2 signaling pathway. TKR-induced kinases phosphorylate (P) nuclear ER and its coactivators (CoA) as well as other transcription factors (TF), thus potentiating genomic ER activity, which results in enhanced gene expression including genes in the TKR pathways. These gene products in turn further augment GF-TKR signaling, thus completing the cooperative cycle between the two activities of ER and their crosstalk with the growth factor receptor and cellular kinase pathways. In the presence of excessive TKR signaling, such as in HER2-overexpressing tumors, the nongenomic rapid ER action may become more prominent. The resulting activation of downstream kinases can lead to endocrine resistance by modifying the activity of various transcription factors and/or negating the inhibitory effects of tamoxifen on nuclear ER. PKA, Protein kinase A.
Paper: Crosstalk between the Estrogen Receptor and the HER Tyrosine Kinase Receptor Family: Molecular Mechanism and Clinical Implications for Endocrine Therapy Resistance. Grazia Arpino, et al. Endocr Rev. 2008 Apr;29(2):217-233. PMC2528847, Figure 2
Pathway figure: Integration of genomic and nongenomic/rapid ER signaling and its crosstalk with growth factor receptor and cell kinase pathways in endocrine resistance: a working model
